Reaction: Dibromobisphenol A <=> Monobromobisphenol A + Hydrobromic acid
KEGG reaction R06878

[Equation]
Dibromobisphenol A <=> Monobromobisphenol A + Hydrobromic acid

[Compounds]
  Dibromobisphenol A (C13622, C15H14Br2O2)
  Monobromobisphenol A (C13623, C15H15BrO2)
  Hydrobromic acid (C13645, HBr)

[Substrate-product pairs]
  Dibromobisphenol A / Monobromobisphenol A (RC00949)

[Pathways]
  Bisphenol degradation (map00363)
  Microbial metabolism in diverse environments (map01120)

[Enzymes]
  (EC 1.97.1.-)

[Comment]
  3,3'-dibromobisphenol A reductive dehalogenase
